Reaction: ATP + alpha-D-Mannoheptulopyranose <-> Unknown + ADP (SABIO-RK)

Mus musculus: sedoheptulokinase (EC 2.7.1.14), Shpk (Q9D5J6). Source: Characterization of mammalian sedoheptulokinase and mechanism of formation of erythritol in sedoheptulokinase deficiency (PMID 18775706).
  alpha-D-Mannoheptulopyranose + ATP => Unknown + ADP; tissue liver; concentration(Mannoheptulose) 0 to 0.05 M, kcat/Km(Mannoheptulose) 1.4 M^-1 s^-1, concentration(ATP) 0.001 M, concentration(Enzyme) 0.00025 mg/ml